Automatic matches of the figure's words to Mus musculus gene names (unchecked): Abcd1, Tag, oh, Npc1, Cpt2

Caption: (A) A systematic approach is necessary to categorize lipids as beneficial or lipotoxic. Bioactive lipid species have different roles in cellular responses, including beneficial roles in lipid homeostasis through the regulation of proliferation, storage, energy production, cell signaling, and lipid membrane composition. Lipids play a lipotoxic role by influencing cell death, ER stress, and ROS production. It is important to understand which lipid species maintain metabolic homeostasis and which disrupt essential cellular functions leading to metabolic disorders. (B) The role and structure of lipids are determined by uptake, synthesis, storage and consumption across different cellular organelles. In the anabolic pathway, lipids are taken to the ER and cytosol for lipid synthesis. For catabolism, lipids are transmitted to the mitochondria and peroxisomes. These pathways generate fatty acids, storage lipids, such as cholesterol, and triglycerides, signaling lipids containing N-acetylethanolamines (oleoylethanolamide) and cholesterol-derived bile acids. Membrane lipids include glycerophospholipids and sphingolipids. Fatty acids are building blocks of all lipids, and palmitic acid, stearic acid, oleic acid, linoleic acid, arachidonic acid, docosahexaneoic acid are illustrated as examples for saturated, monounsaturated, and polyunsaturated FAs. ABCD1, ATP Binding Cassette Subfamily D Member 1; ACAT, acyl-CoA:cholesterol acyltransferase; ATGL, adipose triglyceride lipase; CPT, carnitine palmitoyl-transferase; DGAT1, diacylglycerol O-acyltransferase 1; NPC1, Niemann Pick type-C 1; TAG, triacylglycerol.
Paper: Lipid metabolism in sickness and in health: emerging regulators of lipotoxicity. Haejin Yoon, et al. Mol Cell. ;81(18):3708-3730. PMC8620413, F1
Pathway figure: Lipid Metabolism
